Regulon: CzrA regulon
Organism: Ruminococcus gnavus ATCC 29149
Source: RegPrecise 3
Regulator type: Transcription factor
Regulation mode: repressor
Size: 2 genes in 1 operons
Method: comparative genomics reconstruction; positions are relative to the first gene's start codon
Biological process: Zinc resistance; Nickel resistance; Copper resistance; Cobalt resistance; Cadmium resistance
Effector: Zinc ion, (Zn2+); Silver ion, (Ag+); Nickel ion, (Ni2+); Copper ion, (Cu2+); Cobalt ion, (Co2+); Cadmium, ion (Cd2+)
Regulator family: ArsR
Regulator locus tag: RUMGNA_00977
Regulog: CzrA - Clostridia-3

Regulated operons:
- cadA-czrA. Site: CATATGAACAGCTATTCATGTG at -28 (score 6.6). Genes: cadA (RUMGNA_00975): Lead, cadmium, zinc and mercury transporting ATPase (EC 3.6.3.3) (EC 3.6.3.5); Copper-translocating P-type ATPase (EC 3.6.3.4); czrA (RUMGNA_00977): Cadmium-dependent transcriptuin regulator, ArsR family.
